# ivbL-ilvBN-uhpABC

Organism: Escherichia coli K-12 MG1655
Source: RegulonDB 14.5
Location: 3847305-3852988, reverse strand
Promoter sequences: the transcription start is the capital letter

Genes in order:
1. ivbL (b3672): ilvBN operon leader peptide
2. ilvB (b3671): acetohydroxy acid synthase I subunit IlvB
3. ilvN (b3670): acetohydroxy acid synthase I subunit IlvN
4. uhpA (b3669): DNA-binding transcriptional activator UhpA
5. uhpB (b3668): sensor histidine kinase UhpB
6. uhpC (b3667): inner membrane protein sensing glucose-6-phosphate

Transcription units:
- ivbL, ilvB, ilvN, uhpA, uhpB, uhpC. Weak evidence, PMID 17463081.
- ivbL, from promoter ivbLp (sigma70), start -35 from ivbL, sequence cctcaattttcccttgctgaaaaattttccattgtctcccctgtaaagctgtgcttgtatAaatattgttaaacacaaaac; activated by ppGpp, CRP-cyclic-AMP; ends at a mapped terminator. Weak evidence, PMID 2578464, 6292893.
- uhpB, from promoter uhpBp, start -158 from uhpB, sequence gatattgccattaaactggcatccggtcgtcaggacccgctaaccaaacgtgaacgccagGtggcggaaaaactggcgcaa. Weak evidence, PMID 30536863.
- ivbL, ilvB, ilvN, from promoter ivbLp (sigma70), start -35 from ivbL, sequence cctcaattttcccttgctgaaaaattttccattgtctcccctgtaaagctgtgcttgtatAaatattgttaaacacaaaac; activated by ppGpp, CRP-cyclic-AMP; ends at a mapped terminator. Strong evidence, PMID 2250661, 2989781, 6292893, 6095192.
- uhpA, uhpB, uhpC. Unrated evidence, PMID 1569008, 3038843, 3042748.
